Left side:
- phytol: CHEBI:17327; formula C20H40O, charge 0; SMILES C/C(=C\CO)CCC[C@H](C)CCC[C@H](C)CCCC(C)C
- tetradecanoyl-CoA [myristoyl-CoA(4−)]: CHEBI:57385; formula C35H58N7O17P3S, charge -4; SMILES CCCCCCCCCCCCCC(=O)SCCNC(=O)CCNC(=O)[C@H](O)C(C)(C)COP(=O)([O-])OP(=O)([O-])OC[C@H]1O[C@@H](n2cnc3c(N)ncnc32)[C@H](O)[C@@H]1OP(=O)([O-])[O-]
Right side:
- tetradecanoate phytyl ester [myristate phytyl ester]: CHEBI:177026; formula C34H66O2, charge 0; SMILES CCCCCCCCCCCCCC(=O)OC/C=C(\C)CCC[C@H](C)CCC[C@H](C)CCCC(C)C
- CoA [coenzyme A(4−)]: CHEBI:57287; formula C21H32N7O16P3S, charge -4; SMILES CC(C)(COP(=O)([O-])OP(=O)([O-])OC[C@H]1O[C@@H](n2cnc3c(N)ncnc32)[C@H](O)[C@@H]1OP(=O)([O-])[O-])[C@@H](O)C(=O)NCCC(=O)NCCS
Reaction SMILES (left to right): C/C(=C\CO)CCC[C@H](C)CCC[C@H](C)CCCC(C)C.CCCCCCCCCCCCCC(=O)SCCNC(=O)CCNC(=O)[C@H](O)C(C)(C)COP(=O)([O-])OP(=O)([O-])OC[C@H]1O[C@@H](N2C=NC3=C2N=CN=C3N)[C@H](O)[C@@H]1OP(=O)([O-])[O-]>>CCCCCCCCCCCCCC(=O)OC/C=C(\C)CCC[C@H](C)CCC[C@H](C)CCCC(C)C.CC(C)(COP(=O)([O-])OP(=O)([O-])OC[C@H]1O[C@@H](N2C=NC3=C2N=CN=C3N)[C@H](O)[C@@H]1OP(=O)([O-])[O-])[C@@H](O)C(=O)NCCC(=O)NCCS
Status: approved, chemically balanced.

Enzymes curated in Swiss-Prot (2 proteins, 1 organisms):
- Arabidopsis thaliana (Mouse-ear cress): PES2, Phytyl ester synthase 2, chloroplastic (Q9LW26; physiological direction left-to-right; experimental; PMID:22623494); PES1, Phytyl ester synthase 1, chloroplastic (Q9ZVN2; physiological direction left-to-right; experimental; PMID:22623494)

Literature: PMID:22623494, PMID:16306049

These participants make up RHEA:68132: phytol + tetradecanoyl-CoA = tetradecanoate phytyl ester + CoA
Cross-references: MetaCyc RXN-24168
Specific form of: phytol + a fatty acyl-CoA = a fatty acid phytyl ester + CoA (RHEA:68128)
